EC 3.1.27.3, ribonuclease T1 (SABIO-RK enzyme)
Other names: ribonuclease SA; RNase F1; ribonuclease C2; binase; guanyloribonuclease; Aspergillus oryzae ribonuclease; RNase N1; RNase N2; ribonuclease N3; ribonuclease U1; ribonuclease F1; ribonuclease Ch; ribonuclease PP1; RNase Sa; guanyl-specific RNase; RNase G; RNase T1; ribonuclease guaninenucleotido-2'-transferase (cyclizing); ribonuclease N3; ribonuclease N1
Class: Hydrolases > Acting on ester bonds > Endoribonucleases producing other than XX-phosphomonoesters

Reactions measured:
- Guanylyl-3',5'-cytidine <-> Cytosine + Guanosine 3'-phosphate
- Adenylyl-3',5'-cytidine <-> Cytosine + Adenosine 3'-phosphate